Organism: Homo sapiens

Receptors in cell-cell communication lists:
CDH1 (Cadherin-1): listed by NicheNet v1; predicted
DLG4 (MAGUK scaffold protein DLG4): listed by NicheNet v1; predicted
EGFR (Epidermal growth factor receptor): listed by NicheNet v1; predicted
NLGN1 (Neuroligin-1): listed by NicheNet v1; predicted
NLGN2 (Neuroligin-2): listed by NicheNet v1; predicted
NRXN1 (Neurexin-1): listed by NicheNet v1; predicted
NRXN2 (Neurexin-2): listed by NicheNet v1; predicted
NRXN3 (Neurexin-3): listed by NicheNet v1; predicted

Ligand: PTPRT
Protein name: Receptor-type tyrosine-protein phosphatase T